# UTP---xylose-1-phosphate uridylyltransferase
EC 2.7.7.11
Class: Transferases > Transferring phosphorus-containing groups > Nucleotidyltransferases
Systematic name: UTP:alpha-D-xylose-1-phosphate uridylyltransferase
Also called: xylose-1-phosphate uridylyltransferase; uridylyltransferase, xylose 1-phosphate; UDP-xylose pyrophosphorylase; uridine diphosphoxylose pyrophosphorylase; xylose 1-phosphate uridylyltransferase

[Reaction]
UTP + alpha-D-xylose 1-phosphate = diphosphate + UDP-xylose

[Reactions in KEGG]
UTP + alpha-D-Xylose 1-phosphate <=> Diphosphate + UDP-D-xylose (R01471)

[Substrates]
UTP; alpha-D-xylose 1-phosphate

[Products]
diphosphate; UDP-xylose

[Pathways]
Amino sugar and nucleotide sugar metabolism (map00520)
Metabolic pathways (map01100)

[History]
EC 2.7.7.11 created 1961

[References]
Ginsburg V et al. ENZYMATIC SYNTHESIS OF URIDINE DIPHOSPHATE XYLOSE AND URIDINE DIPHOSPHATE ARABINOSE. Proc Natl Acad Sci U S A 42:333-5 (1956) PMID:16578456
